(+)-(1R,2R)-1,2-Diphenylethane-1,2-diol
KEGG compound C16015

Properties:
- Formula: C14H14O2
- Exact mass: 214.0994
- Mol weight: 214.26

Reactions:
- cis-Stilbene oxide + H2O <=> (+)-(1R,2R)-1,2-Diphenylethane-1,2-diol (R07627, EC 3.3.2.9)

Cross-references:
- PubChem: 47205326
- ChEBI: 50014
- PDB-CCD: 7F6[PDBj]
- NIKKAJI: J236.668A
